One subsystem of Escherichia_coli_MG1655_HMOs (BioModels MODEL2405300001), a genome-scale metabolic model of Escherichia coli: 2 reactions and 2 genes.
The model assigns no subsystems; reactions are grouped by the KEGG pathway of their KEGG reaction, so a group may be only a fragment of its pathway.

reaction | equation | compartment | EC | gene rule | PMID
Fatty-acid-CoA thioesterase (hexadecanoate) | H2O + Palmitoyl-CoA (n-C16:0CoA) → CoA + H+ + Hexadecanoate (n-C16:0) | cytosol | 3.1.2.2, 3.1.2.22 | NP_414986.1 or NP_415769.1 | -
Fatty-acid-CoA thioesterase (octadecanoate) | H2O + Stearoyl-CoA (n-C18:0CoA) → CoA + H+ + Octadecanoate (n-C18:0) | cytosol | 3.1.2.2 | NP_414986.1 | -

Genes: NP_414986.1, NP_415769.1

Subsystem: Biosynthesis of unsaturated fatty acids